MNXR171304: reaction in the MetaNetX namespace

Reaction: 2-oxoglutarate (MNXM1368744) + 4-amino-L-phenylalanine (MNXM735045) = L-glutamate (MNXM741173) + 3-(4-aminophenyl)pyruvate (MNXM746953)
Mass and charge balanced.
Compounds:
- 2-oxoglutarate (MNXM1368744; chebi:16810), C5H4O5, charge -2, SMILES O=C([O-])CCC(=O)C(=O)[O-]
- 4-amino-L-phenylalanine (MNXM735045; chebi:143072), C9H12N2O2, charge 0, SMILES NC1=CC=C(C[C@H]([NH3+])C(=O)[O-])C=C1
- L-glutamate (MNXM741173; chebi:29985), C5H8NO4, charge -1, SMILES [NH3+][C@@H](CCC(=O)[O-])C(=O)[O-]
- 3-(4-aminophenyl)pyruvate (MNXM746953; chebi:143071), C9H8NO3, charge -1, SMILES NC1=CC=C(CC(=O)C(=O)[O-])C=C1
EC numbers: 2.6.1

The same reaction in each source database:
- MetaCyc RXN-20194: 4-amino-L-phenylalanine + 2-oxoglutarate <=> 3-(4-aminophenyl)pyruvate + L-glutamate
- Rhea 59384: 4-amino-L-phenylalanine + 2-oxoglutarate = 3-(4-aminophenyl)pyruvate + L-glutamate
